Organism: Rattus norvegicus
Source: PhosphoSitePlus regulatory sites

Modified sites with a known effect (3):
- Y679 phosphorylation: DRPKDEVySKYYTPV | function: intracellular localization | process: transcription, altered | PMID 12621061
- Y699 phosphorylation: TAKAADGyVKPQIKQ | function: molecular association, regulation; intracellular localization | other binding: DNA (induced) | PMID 12621061
- S730 phosphorylation: TYMDQAPsPVVCPQA | process: transcription, induced | PMID 24489959

Protein: Stat5b (signal transducer and activator of transcription 5B)
Protein type: DNA-binding; Oncoprotein; Transcription factor
UniProt: P52632
